(Gal)2 (GlcNAc)3 (Man)3 (Neu5Ac)1
KEGG glycan G02781

Properties
* Mass: 1729.6
* Composition: (Gal)2 (GlcNAc)3 (Man)3 (Neu5Ac)1

Cross-references
* CCSD
* GlyTouCan: G04817LD
* JCGGDB: JCGG-STR009736
